Reaction: 7,7',9,9'-tetra-cis-lycopene (MNXM1094326) + 2-demethylmenaquinol-8 (MNXM558) = 7,9,9'-tri-cis-neurosporene (MNXM1370533) + 2-demethylmenaquinone-8 (MNXM2178)
Mass and charge balanced.
Compounds:
- 7,7',9,9'-tetra-cis-lycopene (MNXM1094326; chebi:62466), C40H56, charge 0, SMILES CC(C)=CCC/C(C)=C/C=C\C(C)=C/C=C/C(C)=C/C=C/C=C(C)/C=C/C=C(C)\C=C/C=C(\C)CCC=C(C)C
- 2-demethylmenaquinol-8 (MNXM558; chebi:61873), C50H72O2, charge 0, SMILES CC(C)=CCC/C(C)=C/CC/C(C)=C/CC/C(C)=C/CC/C(C)=C/CC/C(C)=C/CC/C(C)=C/CC/C(C)=C/CC1=CC(O)=C2C=CC=CC2=C1O
- 7,9,9'-tri-cis-neurosporene (MNXM1370533; chebi:62463), C40H58, charge 0, SMILES CC(C)=CCC/C(C)=C/C=C\C(C)=C/C=C/C(C)=C/C=C/C=C(C)/C=C/C=C(/C)CC/C=C(\C)CCC=C(C)C
- 2-demethylmenaquinone-8 (MNXM2178; chebi:48455), C50H70O2, charge 0, SMILES CC(C)=CCC/C(C)=C/CC/C(C)=C/CC/C(C)=C/CC/C(C)=C/CC/C(C)=C/CC/C(C)=C/CC/C(C)=C/CC1=CC(=O)C2=CC=CC=C2C1=O

The same reaction in each source database:
- ModelSEED: 2-Demethylmenaquinone 8 + 7,9,9'-tricis-Neurosporene = 7,9,7',9'-Tetra-cis-lycopene + 2-Demethylmenaquinol 8

Names: zeta-carotene desaturase; 9,9'-dicis-zeta-carotene desaturase; 9,9'-dicis-zeta-corotene:quinone oxidoreductase; RXN-11357.c.metaexp.CPD-12115_DEMETHYLMENAQUINONE; ZDS

Source identifiers: ModelSEED rxn37059
MetaNetX MNXR182156
